Causal activity model. Organism: Danio rerio.

1. activity of ttc7a [mutant phenotype: PMID 31743734]
   is causally upstream of or within digestive tract development [mutant phenotype: PMID 31743734]

Gene products: ttc7a

Model: Digestive tract development enabled by ttc7a Drer